The schematic diagram illustrates the murine double minute 2 (MDM2)–p53 feedback loop in breast cancer
Experimental Therapy of Advanced Breast Cancer: Targeting NFAT1–MDM2–p53 Pathway. Jiang-Jiang Qin, et al. Prog Mol Biol Transl Sci. 2017;151:195-216. PMC6663080, F1

The schematic diagram illustrates the murine double minute 2 (MDM2)–p53 feedback loop in breast cancer. MDM2 oncoprotein forms a tight complex with the p53 tumor suppressor and shuttles p53 out of the nucleus, inhibiting p53-mediated transcription and promoting p53 ubiquitination and proteasomal degradation. On the other hand, p53 binds to the MDM2 P2 promoter and activates MDM2 transcription. In addition, MDM2 also targets itself for ubiquitination and degradation.

Text mining of the figure suggests these Homo sapiens genes: MDM2, ESD, TP53
